# Methylmalonic acidemia
Organism: Homo sapiens
Source: DisGeNet, disease

Members (10):
1. ACSF3, CAVIN1, CRABP2, CYCS, GPD2, MMUT, SEPTIN11, SEPTIN2, SOD2, SUCLG2